Reaction catalysed:
- beta-D-fructose 1,6-bisphosphate + H2O = beta-D-fructose 6-phosphate + phosphate
Rhea reactions: beta-D-fructose 1,6-bisphosphate + H2O = beta-D-fructose 6-phosphate + phosphate (RHEA:11064)
Cofactors recorded on its proteins: Mg(2+) (421), Mn(2+) (118)
Pathways recorded on its proteins:
- Carbohydrate biosynthesis; gluconeogenesis (432)
- Carbohydrate biosynthesis; Calvin cycle (85)
- Sulfur metabolism; sulfate assimilation (4)

Swiss-Prot proteins (540 in 472 organisms):
- Acaryochloris marina (strain MBIC 11017): fbp1 (B0CAD9), fbp2 (B0C7G7), AM1_2283 (B0C1Z3), AM1_5758 (B0BZF8)
- Acidiphilium cryptum (strain JF-5): fbp (A5FWQ8)
- Acidithiobacillus ferrooxidans (strain ATCC 53993 / BNL-5-31) (Leptospirillum ferrooxidans (ATCC 53993)): fbp (B5ELA6)
- Acidovorax sp. (strain JS42): fbp (A1W9H6)
- Acinetobacter baumannii (strain ACICU): fbp (B2HWU2)
- Acinetobacter baumannii (strain ATCC 17978 / DSM 105126 / CIP 53.77 / LMG 1025 / NCDC KC755 / 5377): fbp (A3M7W9)
- Acinetobacter baumannii (strain AYE): fbp (B0VDK0)
- Acinetobacter baumannii (strain SDF): fbp (B0VT80)
- Acinetobacter baylyi (strain ATCC 33305 / BD413 / ADP1): fbp (Q6F982)
- Actinobacillus pleuropneumoniae serotype 3 (strain JL03): fbp (B0BQZ1)
- Actinobacillus pleuropneumoniae serotype 5b (strain L20): fbp (A3N298)
- Actinobacillus pleuropneumoniae serotype 7 (strain AP76): fbp (B3H282)
- Actinobacillus succinogenes (strain ATCC 55618 / DSM 22257 / CCUG 43843 / 130Z): fbp (A6VN92)
- Aeromonas hydrophila subsp. hydrophila (strain ATCC 7966 / DSM 30187 / BCRC 13018 / CCUG 14551 / JCM 1027 / KCTC 2358 / NCIMB 9240 / NCTC 8049): fbp (A0KJT2)
- Aeromonas salmonicida (strain A449): fbp (A4SM33)
- Albidiferax ferrireducens (strain ATCC BAA-621 / DSM 15236 / T118) (Rhodoferax ferrireducens): fbp1 (Q21YM7), fbp2 (Q21UY4)
- Aliarcobacter butzleri (strain RM4018) (Arcobacter butzleri): fbp (A8EU55)
- Aliivibrio fischeri (strain ATCC 700601 / ES114) (Vibrio fischeri): fbp (Q5E887)
- Aliivibrio fischeri (strain MJ11) (Vibrio fischeri): fbp (B5FGE3)
- Aliivibrio salmonicida (strain LFI1238) (Vibrio salmonicida (strain LFI1238)): fbp (B6EPV3)
- Alkalilimnicola ehrlichii (strain ATCC BAA-1101 / DSM 17681 / MLHE-1): fbp (Q0A5B1)
- Alkaliphilus metalliredigens (strain QYMF): fbp (A6TLX6)
- Alteromonas mediterranea (strain DSM 17117 / CIP 110805 / LMG 28347 / Deep ecotype): fbp (B4S2E8)
- Amoebophilus asiaticus (strain 5a2): fbp (B3ERE1)
- Aquifex aeolicus (strain VF5): suhB (O67791)
- Arabidopsis thaliana (Mouse-ear cress): CFBP1 (P25851), CYFBP (Q9MA79)
- Archaeoglobus fulgidus (strain ATCC 49558 / DSM 4304 / JCM 9628 / NBRC 100126 / VC-16): suhB (O30298)
- Aromatoleum aromaticum (strain DSM 19018 / LMG 30748 / EbN1) (Azoarcus sp. (strain EbN1)): fbp (Q5P7F8)
- Azoarcus olearius: fbp (A1K430)
- Azorhizobium caulinodans (strain ATCC 43989 / DSM 5975 / JCM 20966 / LMG 6465 / NBRC 14845 / NCIMB 13405 / ORS 571): fbp (A8I541)
- Azotobacter vinelandii (strain DJ / ATCC BAA-1303): fbp (C1DHU3)
- Bacillus subtilis (strain 168): fbp (Q45597), glpX (Q03224)
- Bacillus velezensis (strain DSM 23117 / BGSC 10A6 / LMG 26770 / FZB42) (Bacillus amyloliquefaciens subsp. plantarum): fbp (A7ZAK3)
- Bacteroides fragilis (strain ATCC 25285 / DSM 2151 / CCUG 4856 / JCM 11019 / LMG 10263 / NCTC 9343 / Onslow / VPI 2553 / EN-2): fbp (Q5LE70)
- Bacteroides fragilis (strain YCH46): fbp (Q64VB2)
- Bacteroides thetaiotaomicron (strain ATCC 29148 / DSM 2079 / JCM 5827 / CCUG 10774 / NCTC 10582 / VPI-5482 / E50): fbp (Q8A8D9)
- Beta vulgaris (Sugar beet): Q42649
- Bordetella avium (strain 197N): fbp (Q2KZ46)
- Bordetella bronchiseptica (strain ATCC BAA-588 / NCTC 13252 / RB50) (Alcaligenes bronchisepticus): fbp (Q7WL20)
- Bordetella parapertussis (strain 12822 / ATCC BAA-587 / NCTC 13253): fbp (Q7W7N2)
- Bordetella pertussis (strain Tohama I / ATCC BAA-589 / NCTC 13251): fbp (Q7VZM9)
- Bordetella petrii (strain ATCC BAA-461 / DSM 12804 / CCUG 43448 / CIP 107267 / Se-1111R): fbp (A9IQQ8)
- Bos taurus (Bovine): FBP1 (Q3SZB7), FBP2 (Q2KJJ9)
- Bradyrhizobium diazoefficiens (strain JCM 10833 / BCRC 13528 / IAM 13628 / NBRC 14792 / USDA 110): fbp (Q8GKS1)
- Bradyrhizobium sp. (strain BTAi1 / ATCC BAA-1182): fbp1 (A5E987), fbp2 (A5EQ67)
- Bradyrhizobium sp. (strain ORS 278): fbp (A4YNQ7)
- Brassica napus (Rape): FBP (Q07204), P46267
- Brucella abortus (strain 2308): fbp (Q2YIQ9)
- Brucella abortus (strain S19): fbp (B2SAG4)
- Brucella abortus biovar 1 (strain 9-941): fbp (Q578Z3)
- Brucella anthropi (strain ATCC 49188 / DSM 6882 / CCUG 24695 / JCM 21032 / LMG 3331 / NBRC 15819 / NCTC 12168 / Alc 37) (Ochrobactrum anthropi): fbp (A6X307)
- Brucella canis (strain ATCC 23365 / NCTC 10854 / RM-666): fbp (A9MCF4)
- Brucella melitensis biotype 1 (strain ATCC 23456 / CCUG 17765 / NCTC 10094 / 16M): fbp (Q8YCV6)
- Brucella melitensis biotype 2 (strain ATCC 23457): fbp (C0RM19)
- Brucella ovis (strain ATCC 25840 / 63/290 / NCTC 10512): fbp (A5VVE8)
- Brucella suis (strain ATCC 23445 / NCTC 10510): fbp (A9WZF8)
- Brucella suis biovar 1 (strain 1330): fbp (Q8FVG9)
- Burkholderia ambifaria (strain ATCC BAA-244 / DSM 16087 / CCUG 44356 / LMG 19182 / AMMD) (Burkholderia cepacia (strain AMMD)): fbp (Q0BHD7)
- Burkholderia ambifaria (strain MC40-6): fbp (B1YUZ7)
- Burkholderia cenocepacia (strain ATCC BAA-245 / DSM 16553 / LMG 16656 / NCTC 13227 / J2315 / CF5610) (Burkholderia cepacia (strain J2315)): fbp (B4EB94)
- Burkholderia cenocepacia (strain HI2424): fbp (A0K5J0)
- Burkholderia lata (strain ATCC 17760 / DSM 23089 / LMG 22485 / NCIMB 9086 / R18194 / 383): fbp (Q39IJ4)
- Burkholderia mallei (strain ATCC 23344): fbp (Q62LZ0)
- Burkholderia mallei (strain NCTC 10229): fbp (A2S4W0)
- Burkholderia mallei (strain NCTC 10247): fbp (A3MHJ7)
- Burkholderia mallei (strain SAVP1): fbp (A1V6R5)
- Burkholderia multivorans (strain ATCC 17616 / 249): fbp (A9AEN5)
- Burkholderia orbicola (strain AU 1054): fbp (Q1BY59)
- Burkholderia orbicola (strain MC0-3): fbp (B1JXN8)
- Burkholderia pseudomallei (strain 1106a): fbp (A3NY10)
- Burkholderia pseudomallei (strain 1710b): fbp (Q3JPU4)
- Burkholderia pseudomallei (strain 668): fbp (A3NC72)
- Burkholderia pseudomallei (strain K96243): fbp (Q63RX4)
- Burkholderia thailandensis (strain ATCC 700388 / DSM 13276 / CCUG 48851 / CIP 106301 / E264): fbp (Q2SY57)
- Burkholderia vietnamiensis (strain G4 / LMG 22486) (Burkholderia cepacia (strain R1808)): fbp (A4JCE2)
- Campylobacter concisus (strain 13826): fbp (A7ZCB2)
- Campylobacter curvus (strain 525.92): fbp (A7GXH6)
- Campylobacter fetus subsp. fetus (strain 82-40): fbp (A0RP36)
- Campylobacter hominis (strain ATCC BAA-381 / DSM 21671 / CCUG 45161 / LMG 19568 / NCTC 13146 / CH001A): fbp (A7I1B8)
- Campylobacter jejuni (strain RM1221): fbp (Q5HUV6)
- Campylobacter jejuni subsp. doylei (strain ATCC BAA-1458 / RM4099 / 269.97): fbp (A7H3L9)
- Campylobacter jejuni subsp. jejuni serotype O:2 (strain ATCC 700819 / NCTC 11168): fbp (Q0PA50)
- Campylobacter jejuni subsp. jejuni serotype O:23/36 (strain 81-176): fbp (A1VZI4)
- Campylobacter jejuni subsp. jejuni serotype O:6 (strain 81116 / NCTC 11828): fbp (A8FLP9)
- Caulobacter sp. (strain K31): fbp (B0T0R1)
- Caulobacter vibrioides (strain ATCC 19089 / CIP 103742 / CB 15) (Caulobacter crescentus): fbp (Q9A8G9)
- Cellvibrio japonicus (strain Ueda107) (Pseudomonas fluorescens subsp. cellulosa): fbp (B3PGC8)
- Cenarchaeum symbiosum (strain A): fbp (A0RV30)
- Cereibacter sphaeroides (Rhodobacter sphaeroides): fbp1 (P27994), fbp2 (P22780)
- Cereibacter sphaeroides (strain ATCC 17023 / DSM 158 / JCM 6121 / CCUG 31486 / LMG 2827 / NBRC 12203 / NCIMB 8253 / ATH 2.4.1.) (Rhodobacter sphaeroides): fbp1 (Q3IYB9), fbp2 (Q3IX60)
- Cereibacter sphaeroides (strain ATCC 17025 / ATH 2.4.3) (Rhodobacter sphaeroides): fbp1 (A4WW38), fbp2 (A4WZQ4)
- Cereibacter sphaeroides (strain ATCC 17029 / ATH 2.4.9) (Rhodobacter sphaeroides): fbp1 (A3PNY0), fbp2 (A3PRW1)
- Chlorobaculum parvum (strain DSM 263 / NCIMB 8327) (Chlorobium vibrioforme subsp. thiosulfatophilum): fbp (B3QQ73)
- Chlorobaculum tepidum (strain ATCC 49652 / DSM 12025 / NBRC 103806 / TLS) (Chlorobium tepidum): fbp (Q8KFG8)
- Chlorobium chlorochromatii (strain CaD3): fbp (Q3AT00)
- Chlorobium limicola (strain DSM 245 / NBRC 103803 / 6330): fbp (B3EGL2)
- Chlorobium luteolum (strain DSM 273 / BCRC 81028 / 2530) (Pelodictyon luteolum): fbp (Q3B5N2)
- Chlorobium phaeobacteroides (strain BS1): fbp (B3ELC6)
- Chlorobium phaeobacteroides (strain DSM 266 / SMG 266 / 2430): fbp (A1BEB4)
- Chlorobium phaeovibrioides (strain DSM 265 / 1930) (Prosthecochloris vibrioformis (strain DSM 265)): fbp (A4SDH2)
- Chloroherpeton thalassium (strain ATCC 35110 / GB-78): fbp (B3QWF5)
- Christiangramia forsetii (strain DSM 17595 / CGMCC 1.15422 / KT0803) (Gramella forsetii): fbp1 (A0M0J2), fbp2 (A0M764)
- Chromobacterium violaceum (strain ATCC 12472 / DSM 30191 / JCM 1249 / CCUG 213 / NBRC 12614 / NCIMB 9131 / NCTC 9757 / MK): fbp (Q7NVB6)
- Citrifermentans bemidjiense (strain ATCC BAA-1014 / DSM 16622 / JCM 12645 / Bem) (Geobacter bemidjiensis): fbp (B5EFV5)
- Citrobacter koseri (strain ATCC BAA-895 / CDC 4225-83 / SGSC4696): fbp (A8AMG4)
- Clostridioides difficile (strain 630) (Peptoclostridium difficile): fbp (Q18B55)
- Clostridium acetobutylicum (strain ATCC 824 / DSM 792 / JCM 1419 / IAM 19013 / LMG 5710 / NBRC 13948 / NRRL B-527 / VKM B-1787 / 2291 / W): fbp (Q97IR8)
- Clostridium beijerinckii (strain ATCC 51743 / NCIMB 8052) (Clostridium acetobutylicum): fbp1 (A6LW95), fbp2 (A6M220)
- Clostridium botulinum (strain 657 / Type Ba4): fbp (C3L0R6)
- Clostridium botulinum (strain ATCC 19397 / Type A): fbp (A7FRC9)
- Clostridium botulinum (strain Alaska E43 / Type E3): fbp (B2V5F2)
- Clostridium botulinum (strain Eklund 17B / Type B): fbp (B2TNB5)
- Clostridium botulinum (strain Hall / ATCC 3502 / NCTC 13319 / Type A): fbp (A5HZ60)
- Clostridium botulinum (strain Kyoto / Type A2): fbp (C1FSJ4)
- Clostridium botulinum (strain Langeland / NCTC 10281 / Type F): fbp (A7GAS1)
- Clostridium botulinum (strain Loch Maree / Type A3): fbp (B1KVJ4)
- Clostridium botulinum (strain Okra / Type B1): fbp (B1IF28)
- Clostridium novyi (strain NT): fbp (A0PYZ1)
- Clostridium tetani (strain Massachusetts / E88): fbp (Q897W7)
- Colwellia psychrerythraea (strain 34H / ATCC BAA-681) (Vibrio psychroerythus): fbp (Q47VB1)
- Corynebacterium glutamicum (strain ATCC 13032 / DSM 20300 / JCM 1318 / BCRC 11384 / CCUG 27702 / LMG 3730 / NBRC 12168 / NCIMB 10025 / NRRL B-2784 / 534): glpX (Q6M6E7)
- Crocosphaera subtropica (strain ATCC 51142 / BH68) (Cyanothece sp. (strain ATCC 51142)): fbp (B1WX40), cce_3974 (B1WQ07)
- Cronobacter sakazakii (strain ATCC BAA-894) (Enterobacter sakazakii): fbp (A7MM48)
- Cupriavidus metallidurans (strain ATCC 43123 / DSM 2839 / NBRC 102507 / CH34) (Ralstonia metallidurans): fbp1 (Q1LQ15), fbp2 (Q1LN82)
- Cupriavidus necator (strain ATCC 17699 / DSM 428 / KCTC 22496 / NCIMB 10442 / H16 / Stanier 337) (Ralstonia eutropha): fbp1 (Q0KCY0), fbp2 (P19911), fbp3 (P19912)
- Cupriavidus pinatubonensis (strain JMP 134 / LMG 1197) (Cupriavidus necator (strain JMP 134)): fbp (Q46YH7)
- Cupriavidus taiwanensis (strain DSM 17343 / BCRC 17206 / CCUG 44338 / CIP 107171 / LMG 19424 / R1) (Ralstonia taiwanensis (strain LMG 19424)): fbp1 (B3R3R6), fbp2 (B3RBL3)
- Cytophaga hutchinsonii (strain ATCC 33406 / DSM 1761 / CIP 103989 / NBRC 15051 / NCIMB 9469 / D465): fbp (Q11R22)
- Dechloromonas aromatica (strain RCB): fbp1 (Q47A13), fbp2 (Q479X4)
- Delftia acidovorans (strain DSM 14801 / SPH-1): fbp (A9BW85)
- Desulfotalea psychrophila (strain LSv54 / DSM 12343): fbp (Q6AMN0)
- Dichelobacter nodosus (strain VCS1703A): fbp (A5EVS5)
- Dictyostelium discoideum (Social amoeba): fbp (Q6RYT0)
- Ectopseudomonas mendocina (strain ymp) (Pseudomonas mendocina): fbp (A4XPL2)
- Enterobacter sp. (strain 638): fbp (A4W5X6)
- Enterococcus faecalis (strain ATCC 700802 / V583): fbp (Q834X4)
- Erwinia tasmaniensis (strain DSM 17950 / CFBP 7177 / CIP 109463 / NCPPB 4357 / Et1/99): fbp (B2VCY1)
- Escherichia coli (strain ATCC 8739 / DSM 1576 / NBRC 3972 / NCIMB 8545 / WDCM 00012 / Crooks): fbp (B1ISX3)
- Escherichia coli (strain K12 / DH10B): fbp (B1XEL4)
- Escherichia coli (strain K12): fbp (P0A993), yggF (P21437), glpX (P0A9C9)
- Escherichia coli (strain SMS-3-5 / SECEC): fbp (B1LRB5)
- Escherichia coli (strain UTI89 / UPEC): fbp (Q1R324)
- Escherichia coli O139:H28 (strain E24377A / ETEC): fbp (A7ZVB0)
- Escherichia coli O157:H7: fbp (Q8XCF0)
- Escherichia coli O157:H7 (strain EC4115 / EHEC): fbp (B5Z3I7)
- Escherichia coli O1:K1 / APEC: fbp (A1AJD7)
- Escherichia coli O6:H1 (strain CFT073 / ATCC 700928 / UPEC): fbp (P0A994), glpX (P0A9D0)
- Escherichia coli O6:K15:H31 (strain 536 / UPEC): fbp (Q0T9F7)
- Escherichia coli O9:H4 (strain HS): fbp (A8A7Y7)
- Finegoldia magna (strain ATCC 29328 / DSM 20472 / WAL 2508) (Peptostreptococcus magnus): fbp (B0S0K3)
- Flavobacterium johnsoniae (strain ATCC 17061 / DSM 2064 / JCM 8514 / BCRC 14874 / CCUG 350202 / NBRC 14942 / NCIMB 11054 / UW101) (Cytophaga johnsonae): fbp (A5FMJ5)
- Flavobacterium psychrophilum (strain ATCC 49511 / DSM 21280 / CIP 103535 / JIP02/86): fbp (A6GWD9)
- Fusobacterium nucleatum subsp. nucleatum (strain ATCC 25586 / DSM 15643 / BCRC 10681 / CIP 101130 / JCM 8532 / KCTC 2640 / LMG 13131 / VPI 4355): fbp (Q8RFB5)
- Geobacter metallireducens (strain ATCC 53774 / DSM 7210 / GS-15): fbp (Q39UC4)
- Geobacter sulfurreducens (strain ATCC 51573 / DSM 12127 / PCA): fbp (Q74CM2)
- Geotalea uraniireducens (strain Rf4) (Geobacter uraniireducens): fbp (A5G439)
- Gloeobacter violaceus (strain ATCC 29082 / PCC 7421): fbp (Q7NGN9), glr3342 (Q7NG31)
- Glycine max (Soybean) (Glycine hispida): FBP (Q42796)
- Haemophilus ducreyi (strain 35000HP / ATCC 700724): fbp (Q7VN74)
- Haemophilus influenzae (strain 86-028NP): fbp (Q4QL80)
- Haemophilus influenzae (strain ATCC 51907 / DSM 11121 / KW20 / Rd): fbp (P45292), glpX (P44811)
- Haemophilus influenzae (strain PittEE): fbp (A5UCP1)
- Hahella chejuensis (strain KCTC 2396): fbp (Q2S8D3)
- Haloarcula marismortui (strain ATCC 43049 / DSM 3752 / JCM 8966 / VKM B-1809) (Halobacterium marismortui): fbp1 (Q5V3Z1), fbp2 (Q5V311)
- Halobacterium salinarum (strain ATCC 29341 / DSM 671 / R1): fbp (B0R3Y1)
- Halobacterium salinarum (strain ATCC 700922 / JCM 11081 / NRC-1) (Halobacterium halobium): fbp (Q9HRI1)
- Haloquadratum walsbyi (strain DSM 16790 / HBSQ001): fbp (Q18J03)
- Halorhodospira halophila (strain DSM 244 / SL1) (Ectothiorhodospira halophila (strain DSM 244 / SL1)): fbp (A1WZH0)
- Helicobacter acinonychis (strain Sheeba): fbp (Q17V54)
- Helicobacter hepaticus (strain ATCC 51449 / 3B1): fbp (Q7VGH7)
- Helicobacter pylori (strain ATCC 700392 / 26695) (Campylobacter pylori): fbp (O25936)
- Helicobacter pylori (strain DSM 105292 / G27): fbp (B5Z9G5)
- Helicobacter pylori (strain HPAG1): fbp (Q1CR72)
- Helicobacter pylori (strain J99 / ATCC 700824) (Campylobacter pylori J99): fbp (Q9ZJ74)
- Helicobacter pylori (strain Shi470): fbp (B2UVU9)
- Herbaspirillum seropedicae: fbp (A2RQ29)
- Herminiimonas arsenicoxydans: fbp (A4G2P0)
- Histophilus somni (strain 129Pt) (Haemophilus somnus): fbp (Q0I4Y5)
- Histophilus somni (strain 2336) (Haemophilus somnus): fbp (B0USR6)
- Homo sapiens (Human): FBP1 (P09467), FBP2 (O00757)
- Hydrogenophilus thermoluteolus (Pseudomonas hydrogenothermophila): fbp (Q9LBE7)
- Hydrogenovibrio crunogenus (strain DSM 25203 / XCL-2) (Thiomicrospira crunogena): fbp (Q31FI6)
- Idiomarina loihiensis (strain ATCC BAA-735 / DSM 15497 / L2-TR): fbp (Q5QVR9)
- Ignicoccus hospitalis (strain KIN4/I / DSM 18386 / JCM 14125): fbp (A8A9E4)
- Janthinobacterium sp. (strain Marseille) (Minibacterium massiliensis): fbp (A6SVE7)
- Klebsiella pneumoniae subsp. pneumoniae (strain ATCC 700721 / MGH 78578): fbp (A6THE3)
- Klebsiella variicola (strain 342) (Klebsiella pneumoniae): fbp (B5Y2X3)
- Kluyveromyces lactis (strain ATCC 8585 / CBS 2359 / DSM 70799 / NBRC 1267 / NRRL Y-1140 / WM37) (Yeast) (Candida sphaerica): FBP1 (Q05079)
- Lacticaseibacillus casei (strain BL23) (Lactobacillus casei): fbp (B3W9A8)
- Lacticaseibacillus paracasei (strain ATCC 334 / BCRC 17002 / CCUG 31169 / CIP 107868 / KCTC 3260 / NRRL B-441) (Lactobacillus paracasei): fbp (Q036S2)
- Lactococcus lactis subsp. cremoris (strain MG1363): fbp (A2RHX9)
- Lactococcus lactis subsp. lactis (strain IL1403) (Streptococcus lactis): fbp (Q9CIU9)
- Latilactobacillus sakei subsp. sakei (strain 23K) (Lactobacillus sakei subsp. sakei): fbp (Q38UP9)
- Lawsonia intracellularis (strain PHE/MN1-00): fbp (Q1MRF1)
- Leptospira biflexa serovar Patoc (strain Patoc 1 / ATCC 23582 / Paris): fbp (B0SQL1)
- Leptospira biflexa serovar Patoc (strain Patoc 1 / Ames): fbp (B0SHG0)
- Leptospira borgpetersenii serovar Hardjo-bovis (strain JB197): fbp (Q04T19)
- Leptospira borgpetersenii serovar Hardjo-bovis (strain L550): fbp (Q051E1)
- Leptospira interrogans serogroup Icterohaemorrhagiae serovar Lai (strain 56601): fbp (Q8F421)
- Leptospira interrogans serogroup Icterohaemorrhagiae serovar copenhageni (strain Fiocruz L1-130): fbp (Q72RN8)
- Leptothrix cholodnii (strain ATCC 51168 / LMG 8142 / SP-6) (Leptothrix discophora (strain SP-6)): fbp1 (B1XZ11), fbp2 (B1Y5W3)
- Ligilactobacillus salivarius (strain UCC118) (Lactobacillus salivarius): fbp (Q1WQZ0)
- Listeria innocua serovar 6a (strain ATCC BAA-680 / CLIP 11262): fbp (Q92DI8)
- Listeria monocytogenes serotype 4b (strain CLIP80459): fbp (C1L199)
- Listeria monocytogenes serotype 4b (strain F2365): fbp (Q721Y7)
- Listeria monocytogenes serovar 1/2a (strain ATCC BAA-679 / EGD-e): fbp (Q8Y8R5)
- Listeria welshimeri serovar 6b (strain ATCC 35897 / DSM 20650 / CCUG 15529 / CIP 8149 / NCTC 11857 / SLCC 5334 / V8): fbp (A0AGV7)
- Mannheimia succiniciproducens (strain KCTC 0769BP / MBEL55E): fbp (Q65S38)
- Maridesulfovibrio salexigens (strain ATCC 14822 / DSM 2638 / NCIMB 8403 / VKM B-1763) (Desulfovibrio salexigens): fbp (C6BTU7)
- Marinomonas sp. (strain MWYL1): fbp (A6W2V5)
- Metallosphaera sedula (strain ATCC 51363 / DSM 5348 / JCM 9185 / NBRC 15509 / TH2): fbp (A4YIZ5)
- Methanocaldococcus jannaschii (strain ATCC 43067 / DSM 2661 / JAL-1 / JCM 10045 / NBRC 100440) (Methanococcus jannaschii): suhB (Q57573), fbp (Q57747)
- Methanocorpusculum labreanum (strain ATCC 43576 / DSM 4855 / Z): fbp (A2ST39)
- Methanoregula boonei (strain DSM 21154 / JCM 14090 / 6A8): fbp (A7I8R6)
- Methanospirillum hungatei JF-1 (strain ATCC 27890 / DSM 864 / NBRC 100397 / JF-1): fbp (Q2FM20)
- Methanothermobacter marburgensis (strain ATCC BAA-927 / DSM 2133 / JCM 14651 / NBRC 100331 / OCM 82 / Marburg) (Methanobacterium thermoautotrophicum): fbp (D9PUH5)
- Methanothermobacter thermautotrophicus (strain ATCC 29096 / DSM 1053 / JCM 10044 / NBRC 100330 / Delta H) (Methanobacterium thermoautotrophicum): suhB (O26957)
- Methylacidiphilum infernorum (isolate V4) (Methylokorus infernorum (strain V4)): fbp (B3DWS5)
- Methylibium petroleiphilum (strain ATCC BAA-1232 / LMG 22953 / PM1): fbp1 (A2SFV4), fbp2 (A2SJJ0), fbp3 (A2SJK3)
- Methylobacillus flagellatus (strain ATCC 51484 / DSM 6875 / VKM B-1610 / KT): fbp (Q1H3T1)
- Methylobacterium radiotolerans (strain ATCC 27329 / DSM 1819 / JCM 2831 / NBRC 15690 / NCIMB 10815 / 0-1): fbp (B1LUU9)
- Methylobacterium sp. (strain 4-46): fbp (B0UEK2)
- Methylorubrum extorquens (strain CM4 / NCIMB 13688) (Methylobacterium extorquens): fbp (B7L270)
- Methylorubrum extorquens (strain PA1) (Methylobacterium extorquens): fbp (A9W1C8)
- Methylorubrum populi (strain ATCC BAA-705 / NCIMB 13946 / BJ001) (Methylobacterium populi): fbp (B1Z939)
- Microcystis aeruginosa (strain NIES-843 / IAM M-2473): fbp (B0JH56), MAE_30020 (B0JKN5)
- Moorella thermoacetica (strain ATCC 39073 / JCM 9320): fbp (Q2RG86)
- Mus musculus (Mouse): Fbp1 (Q9QXD6), Fbp2 (P70695)
- Musa acuminata (Banana) (Musa cavendishii): FBPban1 (Q9XF47)
- Mycobacterium bovis (strain ATCC BAA-935 / AF2122/97): cysQ (P65164), glpX (Q7U0N5)
- Mycobacterium bovis (strain BCG / Pasteur 1173P2): glpX (A1KHN9)
- Mycobacterium bovis (strain BCG / Tokyo 172 / ATCC 35737 / TMC 1019): glpX (C1AM93)
- Mycobacterium leprae (strain Br4923): glpX (B8ZSG6)
- Mycobacterium leprae (strain TN): cysQ (P46726), glpX (Q9CBH9)
- Mycobacterium tuberculosis (strain ATCC 25177 / H37Ra): glpX (A5U1E6)
- Mycobacterium tuberculosis (strain ATCC 25618 / H37Rv): cysQ (P9WKJ1), glpX (P9WN21), gpm2 (Q6MWZ7)
- Mycobacterium tuberculosis (strain CDC 1551 / Oshkosh): cysQ (P9WKJ0), glpX (P9WN20)
- Mycobacterium tuberculosis (strain F11): glpX (A5WLC4)
- Mycobacterium tuberculosis (strain KZN 1435 / MDR): glpX (C6DV63)
- Natronomonas pharaonis (strain ATCC 35678 / DSM 2160 / CIP 103997 / JCM 8858 / NBRC 14720 / NCIMB 2260 / Gabara) (Halobacterium pharaonis): fbp (Q3ISJ9)
- Neisseria gonorrhoeae (strain ATCC 700825 / FA 1090): fbp (Q5F8C3)
- Neisseria gonorrhoeae (strain NCCP11945): fbp (B4RLD4)
- Neisseria meningitidis serogroup A / serotype 4A (strain DSM 15465 / Z2491): fbp (A1IRQ3)
- Neisseria meningitidis serogroup B (strain ATCC BAA-335 / MC58): fbp (Q9JZH1)
- Neisseria meningitidis serogroup C (strain 053442): fbp (A9LYX9)
- Neisseria meningitidis serogroup C / serotype 2a (strain ATCC 700532 / DSM 15464 / FAM18): fbp (A1KTU6)
- Nitratidesulfovibrio vulgaris (strain ATCC 29579 / DSM 644 / CCUG 34227 / NCIMB 8303 / VKM B-1760 / Hildenborough) (Desulfovibrio vulgaris): fbp (Q72AZ9)
- Nitratidesulfovibrio vulgaris (strain DP4) (Desulfovibrio vulgaris): fbp (A1VD23)
- Nitratiruptor sp. (strain SB155-2): fbp (A6Q349)
- Nitrobacter hamburgensis (strain DSM 10229 / NCIMB 13809 / X14): fbp1 (Q1QH19), fbp2 (Q1QGD7)
- Nitrobacter vulgaris: fbp (P37099)
- Nitrobacter winogradskyi (strain ATCC 25391 / DSM 10237 / CIP 104748 / NCIMB 11846 / Nb-255): fbp (Q3SP44)
- Nitrosococcus oceani (strain ATCC 19707 / BCRC 17464 / JCM 30415 / NCIMB 11848 / C-107): fbp (Q3JF33)
- Nitrosomonas europaea (strain ATCC 19718 / CIP 103999 / KCTC 2705 / NBRC 14298): fbp (Q82WY3)
- Nitrosomonas eutropha (strain DSM 101675 / C91 / Nm57): fbp (Q0AGV1)
- Nostoc punctiforme (strain ATCC 29133 / PCC 73102): fbp (P48847)
- Nostoc sp. (strain PCC 7120 / SAG 25.82 / UTEX 2576): fbp (P48991), alr1041 (Q8YY12)
- Oceanobacillus iheyensis (strain DSM 14371 / CIP 107618 / JCM 11309 / KCTC 3954 / HTE831): fbp (Q8EMI3)
- Oleidesulfovibrio alaskensis (strain ATCC BAA-1058 / DSM 17464 / G20) (Desulfovibrio alaskensis): fbp (Q30ZN0)
- Oryctolagus cuniculus (Rabbit): FBP1 (P00637), FBP2 (Q9N0J6)
- Oryza coarctata (Wild rice) (Porteresia coarctata): Q9SDL8
- Oryza sativa subsp. indica (Rice): OsI_10887 (A2XEX2), OsI_04558 (A2WXB2)
- Oryza sativa subsp. japonica (Rice): Os03g0267300 (O64422), CFBP1 (Q0JHF8)
- Ovis aries (Sheep): FBP1 (P09199)
- Parabacteroides distasonis (strain ATCC 8503 / DSM 20701 / CIP 104284 / JCM 5825 / NCTC 11152): fbp (A6LI52)
- Paraburkholderia phymatum (strain DSM 17167 / CIP 108236 / LMG 21445 / STM815) (Burkholderia phymatum): fbp1 (B2JEJ7), fbp2 (B2JVN8), fbp3 (B2JX47)
- Paraburkholderia phytofirmans (strain DSM 17436 / LMG 22146 / PsJN) (Burkholderia phytofirmans): fbp (B2T699)
- Paraburkholderia xenovorans (strain LB400): fbp1 (Q13V64), fbp2 (Q13QU8)
- Paracidovorax citrulli (strain AAC00-1) (Acidovorax citrulli): fbp (A1TN89)
- Paracoccus denitrificans (strain Pd 1222): fbp (A1B2P8)
- Paramagnetospirillum magneticum (strain ATCC 700264 / AMB-1) (Magnetospirillum magneticum): fbp (Q2W3W0)
- Parasynechococcus marenigrum (strain WH8102): SYNW1116 (Q7U770)
- Parvibaculum lavamentivorans (strain DS-1 / DSM 13023 / NCIMB 13966): fbp (A7HYA5)
- Pasteurella multocida (strain Pm70): fbp (Q9CMA4)
- Pectobacterium atrosepticum (strain SCRI 1043 / ATCC BAA-672) (Erwinia carotovora subsp. atroseptica): fbp (Q6D074)
- Pediococcus pentosaceus (strain ATCC 25745 / CCUG 21536 / LMG 10740 / 183-1w): fbp (Q03HS1)
- Pelobacter propionicus (strain DSM 2379 / NBRC 103807 / OttBd1): fbp (A1APW8)
- Pelodictyon phaeoclathratiforme (strain DSM 5477 / BU-1): fbp (B4SDN7)
- Persephonella marina (strain DSM 14350 / EX-H1): fbp (C0QTP7)
- Phocaeicola vulgatus (strain ATCC 8482 / DSM 1447 / JCM 5826 / CCUG 4940 / NBRC 14291 / NCTC 11154) (Bacteroides vulgatus): fbp (A6L4C6)
- Photobacterium profundum (strain SS9): fbp (Q6LV59)
- Photorhabdus laumondii subsp. laumondii (strain DSM 15139 / CIP 105565 / TT01) (Photorhabdus luminescens subsp. laumondii): fbp (Q7MYW6)
- Picosynechococcus sp. (strain ATCC 27264 / PCC 7002 / PR-6) (Agmenellum quadruplicatum): fbp (B1XNG1), SYNPCC7002_A1301 (B1XLK5)
- Pisum sativum (Garden pea) (Lathyrus oleraceus): FBP (P46275), Q8RW99
- Polaromonas naphthalenivorans (strain CJ2): fbp1 (A1VL56), fbp2 (A1VNR3)
- Polaromonas sp. (strain JS666 / ATCC BAA-500): fbp (Q12D67)
- Polynucleobacter asymbioticus (strain DSM 18221 / CIP 109841 / QLW-P1DMWA-1) (Polynucleobacter necessarius subsp. asymbioticus): fbp (A4SWM3)
- Polynucleobacter necessarius subsp. necessarius (strain STIR1): fbp (B1XVF7)
- Porphyromonas gingivalis (strain ATCC 33277 / DSM 20709 / CIP 103683 / JCM 12257 / NCTC 11834 / 2561): fbp (B2RIZ0)
- Porphyromonas gingivalis (strain ATCC BAA-308 / W83): fbp (Q7MW52)
- Prochlorococcus marinus (strain AS9601): A9601_08291 (A2BQQ2)
- Prochlorococcus marinus (strain MIT 9215): P9215_08611 (A8G4E5)
- Prochlorococcus marinus (strain MIT 9301): P9301_08271 (A3PCH5)
- Prochlorococcus marinus (strain MIT 9303): P9303_16831 (A2CAB7)
- Prochlorococcus marinus (strain MIT 9312): PMT9312_0775 (Q31BB0)
- Prochlorococcus marinus (strain MIT 9313): PMT_0568 (Q7V808)
- Prochlorococcus marinus (strain MIT 9515): P9515_08161 (A2BW64)
- Prochlorococcus marinus (strain NATL1A): NATL1_08051 (A2C1K3)
- Prochlorococcus marinus (strain NATL2A): PMN2A_0173 (Q46LG3)
- Prochlorococcus marinus (strain SARG / CCMP1375 / SS120): Pro_0840 (Q7TVA4)
- Prochlorococcus marinus subsp. pastoris (strain CCMP1986 / NIES-2087 / MED4): PMM0767 (Q7V1T8)
- Prosthecochloris aestuarii (strain DSM 271 / SK 413): fbp (B4S3F3)
- Proteus mirabilis (strain HI4320): fbp (B4F298)
- Pseudoalteromonas atlantica (strain T6c / ATCC BAA-1087): fbp (Q15ZB4)
- Pseudoalteromonas translucida (strain TAC 125): fbp1 (Q3IFQ5), fbp2 (Q3IH61), fbp3 (Q3ICJ5)
- Pseudomonas aeruginosa (strain ATCC 15692 / DSM 22644 / CIP 104116 / JCM 14847 / LMG 12228 / 1C / PRS 101 / PAO1): fbp (Q9HU73)
- Pseudomonas aeruginosa (strain LESB58): fbp (B7V3K3)
- Pseudomonas aeruginosa (strain UCBPP-PA14): fbp (Q02EQ6)
- Pseudomonas entomophila (strain DSM 28517 / CCUG 61470 / CECT 7985 / L48): fbp (Q1I3Q0)
- Pseudomonas fluorescens (strain ATCC BAA-477 / NRRL B-23932 / Pf-5): fbp (Q4KJP6)
- Pseudomonas fluorescens (strain Pf0-1): fbp (Q3KJG0)
- Pseudomonas fluorescens (strain SBW25): fbp (C3K7D6)
- Pseudomonas paraeruginosa (strain DSM 24068 / PA7) (Pseudomonas aeruginosa (strain PA7)): fbp (A6VDM7)
- Pseudomonas putida (strain ATCC 47054 / DSM 6125 / CFBP 8728 / NCIMB 11950 / KT2440): fbp (Q88CY9)
- Pseudomonas putida (strain ATCC 700007 / DSM 6899 / JCM 31910 / BCRC 17059 / LMG 24140 / F1): fbp (A5WA74)
- Pseudomonas putida (strain GB-1): fbp (B0KM65)
- Pseudomonas putida (strain W619): fbp (B1J2P7)
- Pseudomonas savastanoi pv. phaseolicola (strain 1448A / Race 6) (Pseudomonas syringae pv. phaseolicola (strain 1448A / Race 6)): fbp (Q48PL3)
- Pseudomonas syringae pv. syringae (strain B728a): fbp (Q4ZZI0)
- Pseudomonas syringae pv. tomato (strain ATCC BAA-871 / DC3000): fbp (Q87UX4)
- Psychrobacter arcticus (strain DSM 17307 / VKM B-2377 / 273-4): fbp (Q4FUA6)
- Psychrobacter cryohalolentis (strain ATCC BAA-1226 / DSM 17306 / VKM B-2378 / K5): fbp (Q1QDE0)
- Psychrobacter sp. (strain PRwf-1): fbp (A5WGK6)
- Psychromonas ingrahamii (strain DSM 17664 / CCUG 51855 / 37): fbp (A1T0H3)
- Pyrobaculum neutrophilum (strain DSM 2338 / JCM 9278 / NBRC 100436 / V24Sta) (Thermoproteus neutrophilus): fbp (B1YAL1)
- Pyrococcus furiosus (strain ATCC 43587 / DSM 3638 / JCM 8422 / Vc1): fbpA (Q8TZH9)
- Ralstonia nicotianae (strain ATCC BAA-1114 / GMI1000) (Ralstonia solanacearum): fbp1 (Q8XXI7)
- Ralstonia pickettii (strain 12J): fbp (B2U8C4)
- Rattus norvegicus (Rat): Fbp1 (P19112), Fbp2 (Q9Z1N1)
- Rhizobium meliloti (strain 1021) (Ensifer meliloti) (Sinorhizobium meliloti): fbp (Q9EXV4)
- Rhodobacter capsulatus (strain ATCC BAA-309 / NBRC 16581 / SB1003): fbp (O34011)
- Rhodopseudomonas palustris (strain ATCC BAA-98 / CGA009): fbp (Q6N0W5)
- Rhodopseudomonas palustris (strain BisA53): fbp (Q07N65)
- Rhodopseudomonas palustris (strain BisB18): fbp (Q213I9)
- Rhodopseudomonas palustris (strain BisB5): fbp (Q13CA1)
- Rhodopseudomonas palustris (strain HaA2): fbp (Q2J1K3)
- Rhodopseudomonas palustris (strain TIE-1): fbp (B3QB72)
- Rhodospirillum rubrum (strain ATCC 11170 / ATH 1.1.1 / DSM 467 / LMG 4362 / NCIMB 8255 / S1): fbp (Q2RRP2)
- Saccharomyces cerevisiae (strain ATCC 204508 / S288c) (Baker's yeast): FBP1 (P09201)
- Saccharophagus degradans (strain 2-40 / ATCC 43961 / DSM 17024): fbp (Q21L89), fbp (Q21FJ6)
- Saccharum hybrid (Sugarcane): CFBP (Q43139)
- Salinibacter ruber (strain DSM 13855 / M31): fbp1 (Q2S2I3), fbp2 (Q2S1G3)
- Salmonella agona (strain SL483): fbp (B5F3E2)
- Salmonella arizonae (strain ATCC BAA-731 / CDC346-86 / RSK2980): fbp (A9MEY3)
- Salmonella choleraesuis (strain SC-B67): fbp (Q57GG7)
- Salmonella dublin (strain CT_02021853): fbp (B5FSC7)
- Salmonella enteritidis PT4 (strain P125109): fbp (B5R0U4)
- Salmonella gallinarum (strain 287/91 / NCTC 13346): fbp (B5R9H4)
- Salmonella heidelberg (strain SL476): fbp (B4TFG0)
- Salmonella newport (strain SL254): fbp (B4T3H9)
- Salmonella paratyphi A (strain AKU_12601): fbp (B5BKN5)
- Salmonella paratyphi A (strain ATCC 9150 / SARB42): fbp (Q5PJ74)
- Salmonella paratyphi B (strain ATCC BAA-1250 / SPB7): fbp (A9N548)
- Salmonella schwarzengrund (strain CVM19633): fbp (B4TT57)
- Salmonella typhi: fbp (Q8Z146)
- Salmonella typhimurium (strain LT2 / SGSC1412 / ATCC 700720): fbp (Q8ZK67)
- Schizosaccharomyces pombe (strain 972 / ATCC 24843) (Fission yeast): fbp1 (P09202)
- Serratia proteamaculans (strain 568): fbp (A8G8Y2)
- Shewanella amazonensis (strain ATCC BAA-1098 / SB2B): fbp (A1S351)
- Shewanella baltica (strain OS155 / ATCC BAA-1091): fbp (A3D0P6)
- Shewanella baltica (strain OS185): fbp (A6WSQ6)
- Shewanella baltica (strain OS195): fbp (A9L375)
- Shewanella denitrificans (strain OS217 / ATCC BAA-1090 / DSM 15013): fbp (Q12JW2)
- Shewanella frigidimarina (strain NCIMB 400): fbp (Q088C3)
- Shewanella halifaxensis (strain HAW-EB4): fbp (B0TTL6)
- Shewanella loihica (strain ATCC BAA-1088 / PV-4): fbp (A3QAZ7)
- Shewanella oneidensis (strain ATCC 700550 / JCM 31522 / CIP 106686 / LMG 19005 / NCIMB 14063 / MR-1): fbp (Q8EAB6)
- Shewanella pealeana (strain ATCC 700345 / ANG-SQ1): fbp (A8H0H1)
- Shewanella putrefaciens (strain CN-32 / ATCC BAA-453): fbp (A4Y373)
- Shewanella sediminis (strain HAW-EB3): fbp (A8FRF1)
- Shewanella sp. (strain ANA-3): fbp (A0KSW7)
- Shewanella sp. (strain MR-4): fbp (Q0HMI8)
- Shewanella sp. (strain MR-7): fbp (Q0HRA0)
- Shewanella sp. (strain W3-18-1): fbp (A1RNR2)
- Shewanella woodyi (strain ATCC 51908 / MS32): fbp (B1KEL4)
- Shigella boydii serotype 18 (strain CDC 3083-94 / BS512): fbp (B2TZ12)
- Shigella boydii serotype 4 (strain Sb227): fbp (Q31TG8)
- Shigella dysenteriae serotype 1 (strain Sd197): fbp (Q328V4)
- Shigella flexneri: fbp (P0A995), glpX (P0A9D1)
- Shigella flexneri serotype 5b (strain 8401): fbp (Q0SXH4)
- Shigella sonnei (strain Ss046): fbp (Q3YUB9)
- Sinorhizobium medicae (strain WSM419) (Ensifer medicae): fbp (P56886)
- Sodalis glossinidius (strain morsitans): fbp (Q2NW44)
- Solanum tuberosum (Potato): P46276
- Sorangium cellulosum (strain So ce56) (Polyangium cellulosum (strain So ce56)): fbp (A9G6T8), fbp (A9FZA0)
- Spinacia oleracea (Spinach): P22418, P14766
- Staphylococcus aureus (strain COL): fbp (Q5HD37)
- Staphylococcus aureus (strain JH1): fbp (A6U4P6)
- Staphylococcus aureus (strain JH9): fbp (A5IVU3)
- Staphylococcus aureus (strain MRSA252): fbp (Q6GDS9)
- Staphylococcus aureus (strain MSSA476): fbp (Q6G6F9)
- Staphylococcus aureus (strain MW2): fbp (Q8NUT7)
- Staphylococcus aureus (strain Mu3 / ATCC 700698): fbp (A7X6K5)
- Staphylococcus aureus (strain Mu50 / ATCC 700699): fbp (Q99RB9)
- Staphylococcus aureus (strain N315): fbp (Q7A3I5)
- Staphylococcus aureus (strain NCTC 8325 / PS 47): fbp (Q2FVB2)
- Staphylococcus aureus (strain Newman): fbp (A6QK04)
- Staphylococcus aureus (strain USA300 / TCH1516): fbp (A8Z3B1)
- Staphylococcus aureus (strain USA300): fbp (Q2FDY9)
- Staphylococcus aureus (strain bovine RF122 / ET3-1): fbp (Q2YW94)
- Staphylococcus epidermidis (strain ATCC 12228 / FDA PCI 1200): fbp (Q8CN27)
- Staphylococcus epidermidis (strain ATCC 35984 / DSM 28319 / BCRC 17069 / CCUG 31568 / BM 3577 / RP62A): fbp (Q5HLB1)
- Staphylococcus haemolyticus (strain JCSC1435): fbp (Q4L907)
- Staphylococcus saprophyticus subsp. saprophyticus (strain ATCC 15305 / DSM 20229 / NCIMB 8711 / NCTC 7292 / S-41): fbp (Q4A071)
- Staphylococcus xylosus: fbp (A0SJA5)
- Stenotrophomonas maltophilia (strain K279a): fbp (B2FU10)
- Stenotrophomonas maltophilia (strain R551-3): fbp (B4SR24)
- Streptococcus agalactiae serotype III (strain NEM316): fbp (Q8E6K1)
- Streptococcus agalactiae serotype Ia (strain ATCC 27591 / A909 / CDC SS700): fbp (Q3K2F6)
- Streptococcus agalactiae serotype V (strain ATCC BAA-611 / 2603 V/R): fbp (Q8E146)
- Streptococcus gordonii (strain Challis / ATCC 35105 / BCRC 15272 / CH1 / DL1 / V288): fbp (A8AWF2)
- Streptococcus sanguinis (strain SK36): fbp (A3CMR5)
- Streptococcus uberis (strain ATCC BAA-854 / 0140J): fbp (B9DRN4)
- Stutzerimonas stutzeri (strain A1501) (Pseudomonas stutzeri): fbp (A4VGC9)
- Sulfurihydrogenibium sp. (strain YO3AOP1): fbp (B2V6E2)
- Sulfurimonas denitrificans (strain ATCC 33889 / DSM 1251) (Thiomicrospira denitrificans (strain ATCC 33889 / DSM 1251)): fbp (Q30RP0)
- Sulfurisphaera tokodaii (strain DSM 16993 / JCM 10545 / NBRC 100140 / 7) (Sulfolobus tokodaii): fbp (F9VMT6)
- Sulfurovum sp. (strain NBC37-1): fbp (A6Q9C9)
- Sus scrofa (Pig): FBP1 (P00636)
- Synechococcus elongatus (strain ATCC 33912 / PCC 7942 / FACHB-805) (Anacystis nidulans R2): fbp (Q59943), Synpcc7942_0505 (Q31QY2)
- Synechococcus sp. (strain ATCC 27144 / PCC 6301 / SAUG 1402/1) (Anacystis nidulans): fbp (Q5N163), syc1015_d (Q5N3B5)
- Synechococcus sp. (strain CC9311): sync_1685 (Q0I9I3)
- Synechococcus sp. (strain CC9605): Syncc9605_1253 (Q3AK74)
- Synechococcus sp. (strain CC9902): Syncc9902_1229 (Q3AXK3)
- Synechococcus sp. (strain JA-2-3B'a(2-13)) (Cyanobacteria bacterium Yellowstone B-Prime): fbp (Q2JK61), CYB_2257 (Q2JJG9)
- Synechococcus sp. (strain JA-3-3Ab) (Cyanobacteria bacterium Yellowstone A-Prime): fbp (Q2JTX5), CYA_0542 (Q2JWU7)
- Synechococcus sp. (strain RCC307): SynRCC307_1255 (A5GTE9)
- Synechocystis sp. (strain ATCC 27184 / PCC 6803 / Kazusa): fbp (P74324), slr2094 (P73922)
- Syntrophotalea carbinolica (strain DSM 2380 / NBRC 103641 / GraBd1) (Pelobacter carbinolicus): fbp (Q3A5T0)
- Syntrophus aciditrophicus (strain SB): fbp (Q2LUC0)
- Teredinibacter turnerae (strain ATCC 39867 / T7901): fbp (C5BMI0)
- Thermococcus kodakarensis (strain ATCC BAA-918 / JCM 12380 / KOD1) (Pyrococcus kodakaraensis (strain KOD1)): suhB (Q5JH93), fbp (Q8NKR9)
- Thermococcus onnurineus (strain NA1): fbp (B6YTP6)
- Thermosynechococcus vestitus (strain NIES-2133 / IAM M-273 / BP-1): fbp (Q8DLF2), tll1276 (Q8DJE9)
- Thermotoga maritima (strain ATCC 43589 / DSM 3109 / JCM 10099 / NBRC 100826 / MSB8): suhB (O33832)
- Thermus thermophilus (strain ATCC BAA-163 / DSM 7039 / HB27): fbp (Q72K02)
- Thiobacillus denitrificans (strain ATCC 25259 / T1): fbp (Q3SFS6)
- Trichlorobacter lovleyi (strain ATCC BAA-1151 / DSM 17278 / SZ) (Geobacter lovleyi): fbp (B3E2M3)
- Trichodesmium erythraeum (strain IMS101): fbp (Q118F5), Tery_0948 (Q117I5)
- Trichormus variabilis (strain ATCC 29413 / PCC 7937) (Anabaena variabilis): fbp (Q3MCI4), Ava_3697 (Q3M6T3)
- Triticum aestivum (Wheat): FBP (P09195)
- Verminephrobacter eiseniae (strain EF01-2): fbp (A1WH14)
- Vibrio atlanticus (strain LGP32) (Vibrio splendidus (strain Mel32)): fbp (B7VKW7)
- Vibrio campbellii (strain ATCC BAA-1116): fbp (A7MWE4)
- Vibrio cholerae serotype O1 (strain ATCC 39315 / El Tor Inaba N16961): fbp (Q9KP35)
- Vibrio cholerae serotype O1 (strain ATCC 39541 / Classical Ogawa 395 / O395): fbp (A5F599)
- Vibrio cholerae serotype O1 (strain M66-2): fbp (C3LRK7)
- Vibrio parahaemolyticus serotype O3:K6 (strain RIMD 2210633): fbp (Q87SW0)
- Vibrio vulnificus (strain CMCP6): fbp (Q8DE90)
- Vibrio vulnificus (strain YJ016): fbp (Q7MPD0)
- Wigglesworthia glossinidia brevipalpis: fbp (Q8D275)
- Wolinella succinogenes (strain ATCC 29543 / DSM 1740 / CCUG 13145 / JCM 31913 / LMG 7466 / NCTC 11488 / FDC 602W) (Vibrio succinogenes): fbp (Q7MAI9)
- Xanthobacter flavus: fbp (P23014)
- Xanthobacter versatilis: fbp1 (A7IGL7), fbp2 (A7IL64)
- Xanthomonas campestris pv. campestris (strain 8004): fbp (Q4V0I4)
- Xanthomonas campestris pv. campestris (strain ATCC 33913 / DSM 3586 / NCPPB 528 / LMG 568 / P 25): fbp (Q8PE85)
- Xanthomonas campestris pv. campestris (strain B100): fbp (B0RLK6)
- Xanthomonas citri pv. citri (strain 306): fbp (Q8PR42)
- Xanthomonas euvesicatoria pv. vesicatoria (strain 85-10) (Xanthomonas campestris pv. vesicatoria): fbp (Q3BZI4)
- Xanthomonas oryzae pv. oryzae (strain KACC10331 / KXO85): fbp (Q5H701)
- Xanthomonas oryzae pv. oryzae (strain MAFF 311018): fbp (Q2P9K6)
- Xanthomonas oryzae pv. oryzae (strain PXO99A): fbp (B2SUX7)
- Yersinia enterocolitica serotype O:8 / biotype 1B (strain NCTC 13174 / 8081): fbp (A1JIU6)
- Yersinia pestis: fbp (Q0WBC9)
- Yersinia pestis (strain Pestoides F): fbp (A4TRK7)
- Yersinia pestis bv. Antiqua (strain Angola): fbp (A9R579)
- Yersinia pestis bv. Antiqua (strain Antiqua): fbp (Q1CBY3)
- Yersinia pestis bv. Antiqua (strain Nepal516): fbp (Q1CEI9)
- Yersinia pseudotuberculosis serotype I (strain IP32953): fbp (Q66F84)
- Yersinia pseudotuberculosis serotype IB (strain PB1/+): fbp (B2K2N1)
- Yersinia pseudotuberculosis serotype O:1b (strain IP 31758): fbp (A7FMU7)
- Yersinia pseudotuberculosis serotype O:3 (strain YPIII): fbp (B1JMK6)

This is EC 3.1.3.11, fructose-bisphosphatase.
Other names: fructose 1,6-bisphosphatase; hexose diphosphatase
Class: Hydrolases (EC 3.-.-.-) > Acting on ester bonds (EC 3.1.-.-) > Phosphoric monoester hydrolases (EC 3.1.3.-)
Comments:
- The animal enzyme also acts on sedoheptulose 1,7-bisphosphate.
